reduced efflux of lipid leads to Increase, lipid accumulation
Key event relationship 3853, AOP-Wiki
Upstream event: reduced efflux of lipid
Downstream event: Increase, lipid accumulation

Part of:
- Inhibition to Microsomal Triglyceride Transfer Protein Leads to Steatosis (AOP 653)